MNXR165828: acyl-CoA hydrolase

Reaction: a fatty acid (MNXM1371144) + CoA (MNXM727276) = a fatty acyl-CoA (MNXM1371183) + H2O (WATER)
Not balanced or not checked.
Compounds:
- a fatty acid (MNXM1371144; chebi:28868), CO2*, charge -1, SMILES [*]C(=O)[O-]
- CoA (MNXM727276; chebi:57287), C21H32N7O16P3S, charge -4, SMILES CC(C)(COP(=O)([O-])OP(=O)([O-])OC[C@H]1O[C@@H](N2C=NC3=C2N=CN=C3N)[C@H](O)[C@@H]1OP(=O)([O-])[O-])[C@@H](O)C(=O)NCCC(=O)NCCS
- a fatty acyl-CoA (MNXM1371183; chebi:77636), C22H31N7O17P3S*, charge -4, SMILES [*]C(=O)SCCNC(=O)CCNC(=O)[C@H](O)C(C)(C)COP(=O)([O-])OP(=O)([O-])OC[C@H]1O[C@@H](N2C=NC3=C2N=CN=C3N)[C@H](O)[C@@H]1OP(=O)([O-])[O-]
- H2O (WATER; mnx:WATER), H2O, charge 0, SMILES [H]O[H]
EC numbers: 3.1.2.20 (acyl-CoA hydrolase)

The same reaction in each source database:
- Rhea 16781: a fatty acyl-CoA + H2O = a fatty acid + CoA + H(+)
